Reaction: Retinoate + CYP26A1 <-> Enzyme-Retinoate complex (SABIO-RK)

Homo sapiens: enzyme, CYP26A1 (O43174). Source: Expression and functional characterization of cytochrome P450 26A1, a retinoic acid hydroxylase (PMID 18992717).
  - CYP26A1 + Retinoate => Enzyme-Retinoate complex; tissue HEK-293 cell